A KEGG ortholog group

[Diseases]
- Transient neonatal diabetes mellitus (H00513)

[Functional classification]
- KEGG Orthology (KO) > Brite Hierarchies > Protein families: genetic information processing > Transcription factors
- Transcription factors > Eukaryotic type > Zinc finger > Cys2His2 others

This ortholog is zinc finger protein PLAGL1.
KEGG ortholog K19485
Symbol: PLAGL1

[Genes in model organisms]
- Homo sapiens (human): PLAGL1
- Mus musculus (house mouse): Plagl1
- Rattus norvegicus (rat): Plagl1

[References]
- Hensen K et al. The tumorigenic diversity of the three PLAG family members is associated with different DNA binding capacities. Cancer Res 62:1510-7 (2002)
- Chou WY et al. Human Spot 14 protein is a p53-dependent transcriptional coactivator via the recruitment of thyroid receptor and Zac1. Int J Biochem Cell Biol 40:1826-34 (2008) doi:10.1016/j.biocel.2008.01.014
